ACOT7
Organism: Homo sapiens
Identifier: O00154
Protein name: Cytosolic acyl coenzyme A thioester hydrolase

Regulation collected from pathway and interaction resources:
- MYC (Myc proto-oncogene protein) activates ACOT7 [SPIKE; PMID 17093053]
- Signalling regulators without a cited paper, each activates ACOT7: SREBF2 [Wang]
- AR (Androgen receptor) regulates transcription of ACOT7 [HTRIdb; PMID 20610535]
- CEBPA (CCAAT/enhancer-binding protein alpha) regulates transcription of ACOT7 [HOCOMOCO, PAZAR, DoRothEA confidence C; PMID 20219941]
- CREM (cAMP-responsive element modulator) induces transcription of ACOT7 [TRRUST; PMID 16687568]
- CTCF (Transcriptional repressor CTCF) regulates transcription of ACOT7 [PAZAR, ReMap, DoRothEA confidence B; PMID 21795385]
- HNF4A (Hepatocyte nuclear factor 4-alpha) regulates transcription of ACOT7 [PAZAR, ReMap, DoRothEA confidence B; PMID 21646355]
- MITF (Microphthalmia-associated transcription factor) regulates transcription of ACOT7 [PAZAR, ReMap, DoRothEA confidence B; PMID 21258399]
- NFIC (Nuclear factor 1 C-type) induces transcription of ACOT7 [TRRUST; PMID 16565071]
- SMARCA4 (SWI/SNF-related matrix-associated actin-dependent regulator of chromatin subfamily A member 4) regulates transcription of ACOT7 [PAZAR; PMID 19505939]
- SREBF2 (Sterol regulatory element-binding protein 2) induces transcription of ACOT7 [DoRothEA-A, ExTRI, GEREDB, HTRI, HTRIdb, NTNU.Curated, ReMap, TRRUST, DoRothEA confidence A; PMID 16335799]
- Binding partners, no direction known: ATXN1 [HPRD, SPIKE; PMID 16713569, 17145710]

Intercellular roles and location: intracellular